EC 2.7.7.57, N-methylphosphoethanolamine cytidylyltransferase (SABIO-RK enzyme)
Other names: CTP:N-methylethanolamine-phosphate cytidylyltransferase; monomethylethanolamine phosphate cytidylyltransferase; CTP:P-MEA cytidylyltransferase
Class: Transferases > Transferring phosphorous-containing groups > Nucleotidyltransferases

Reactions measured:
- CTP + N-Methylethanolamine phosphate <-> Diphosphate + CDP-N-methylethanolamine
- CTP + Choline phosphate <-> Diphosphate + CDPcholine